Neuronal dysfunction in HIV-associated neurocognitive disorders
Mechanisms of neuronal dysfunction in HIV-associated neurocognitive disorders. Elena Irollo, et al. Cell Mol Life Sci. 2021;78(9):4283-4303. PMC8164580, F2

Mechanisms underlying synaptic scaling in hippocampal neurons. Synaptic scaling can serve as a feedback mechanism to prevent excitotoxicity by scaling down excitatory synapses (left panel) and increasing inhibitory synapses and transmission (right panel). Initially, HIV tat may increase NMDA receptor (NMDAR) activity by either directly interacting with the receptor or by promoting phosphorylation or membrane trafficking of intracellular NMDA receptors. Ion flux through NMDA receptors then activates the serine–threonine kinase Akt, which phosphorylates the E3 ubiquitin (Ub) ligase Mdm2. Mdm2 then ubiquitinates PSD95, an important structural component of dendritic spines, which promotes PSD95 degradation and corresponding de-potentiation of the synapse. Increased inhibition is mediated by both the initial ion influx via NMDA receptors and by gp120-mediated secretion of IL-1β from glial cells. First, IL-1β binds to neuronal IL-1 receptors (IL1R), which activates a P38-mediated pathway that leads to membrane insertion of α5-containing GABAa receptors (GABAaR) and enhanced inhibitory transmission. Additionally, IL1 receptor and NMDA receptor signaling activate the non-receptor tyrosine kinase Src, which at a later point leads to the synthesis of gephyrin, an important structural component of inhibitory synapses, its translocation to the membrane, and an increased number of inhibitory synapses

Possible Homo sapiens genes, matched automatically to the figure's text: MDM2, SRC, IL1B
